Regulon: FruR regulon
Species: Yersinia pestis KIM
Database: RegPrecise 3
Biological process: Central carbohydrate metabolism
Effector: Fructose-1-phosphate; Fructose-1,6-diphosphate
Regulator family: LacI
Regulator locus tag: y3637
Regulog: FruR - Enterobacteriales
Regulator type: Transcription factor
Regulation mode: activator (repressor)
Size: 37 genes in 17 operons
Method: comparative genomics reconstruction; positions are relative to the first gene's start codon

Regulated operons:
- fruB-fruK-fruA. Site: GCTGAAACGATTCAAT at -36 (score 5.3). Genes: fruB (y2887): Fructose-specific phosphocarrier protein HPr (EC 2.7.1.69) / PTS system, fructose-specific IIA component (EC 2.7.1.69); fruK (y2886): 1-phosphofructokinase (EC 2.7.1.56); fruA (y2885): PTS system, fructose-specific IIB component (EC 2.7.1.69) / PTS system, fructose-specific IIC component (EC 2.7.1.69).
- adhE. Site: GCTGAATGGTGTCAGC at -309 (score 4.7). Genes: adhE (y2023): Alcohol dehydrogenase (EC 1.1.1.1); Acetaldehyde dehydrogenase (EC 1.2.1.10).
- pfkA. Site: CTTGAATCAATTCAGC at -144 (score 4.9). Genes: pfkA (y0059): 6-phosphofructokinase (EC 2.7.1.11).
- pykF. Site: GTTGAATGGTTTCAGC at -258 (score 5.1). Genes: pykF (y1944): Pyruvate kinase (EC 2.7.1.40).
- ppsA. Site: GGTTGATCGATTCACC at -193 (score 4.4). Genes: ppsA (y1930): Phosphoenolpyruvate synthase (EC 2.7.9.2).
- glk. Site: GCTGAAACGTTTTTAT at -125 (score 4.6). Genes: glk (y1505): Glucokinase (EC 2.7.1.2).
- nirB-nirD. Site: GCTGATACCTTTCAGC at -168 (score 4.4). Genes: nirB (y3945): Nitrite reductase [NAD(P)H] large subunit (EC 1.7.1.4); nirD (y3944): Nitrite reductase [NAD(P)H] small subunit (EC 1.7.1.4).
- manX-manY-manZ. Site: CCTGAATCGATTCATT at -157 (score 5). Genes: manX (y2551): PTS system, mannose-specific IIA component (EC 2.7.1.69) / PTS system, mannose-specific IIB component (EC 2.7.1.69); manY (y2552): PTS system, mannose-specific IIC component (EC 2.7.1.69); manZ (y2553): PTS system, mannose-specific IID component (EC 2.7.1.69).
- ptsH-ptsI. Site: GCTGAATCGATTTACC at -332 (score 5.1). Genes: ptsH (y1488): PTS family, Hpr protein, phosphohistidinoprotein-hexose phosphotransferase; ptsI (y1487): Phosphoenolpyruvate-protein phosphotransferase of PTS system (EC 2.7.3.9).
- epd-pgk-fbaA. Site: GCTGAAGCGTTTCAGT at -161 (score 5.4). Genes: epd (y3309): D-erythrose-4-phosphate dehydrogenase (EC 1.2.1.72); pgk (y3308): Phosphoglycerate kinase (EC 2.7.2.3); fbaA (y3307): Fructose-bisphosphate aldolase class II (EC 4.1.2.13).
- nuoA-nuoB-nuoD-nuoE-nuoF-nuoG-nuoH-nuoI-nuoJ-nuoK-nuoL-nuoM-nuoN. Site: ACTGACTCGATTTAGC at -257 (score 4.4). Genes: nuoA (y1630): NADH dehydrogenase I chain A; nuoB (y1631): NADH dehydrogenase I chain B; nuoD (y1632): NADH dehydrogenase I chain C,D; nuoE (y1633): NADH dehydrogenase I chain E; nuoF (y1634): NADH dehydrogenase I chain F; nuoG (y1635): NADH dehydrogenase I chain G; nuoH (y1636): NADH dehydrogenase I chain H; nuoI (y1637): NADH dehydrogenase I chain I; nuoJ (y1638): NADH dehydrogenase I chain J; nuoK (y1639): NADH dehydrogenase I chain K; nuoL (y1640): NADH dehydrogenase I chain L; nuoM (y1641): NADH dehydrogenase I chain M; nuoN (y1642): NADH dehydrogenase I chain N.
- tpiA. Site: GTTGAACCGATTAAGC at -164 (score 4.6). Genes: tpiA (y0052): Triosephosphate isomerase (EC 5.3.1.1).
- dctA. Site: CTTGAAGCGTTTCAGT at -178 (score 5). Genes: dctA (y3836): Aerobic C4-dicarboxylate transporter for fumarate, L-malate, D-malate, succunate, aspartate.
- crp. Site: GCTGAAGCGATACAAC at -255 (score 4.9). Genes: crp (y3956): Catabolite gene activator (cAMP receptor protein), CRP family.
- icdA. Site: GCTGAATCGGTTAACT at -124 (score 4.6). Genes: icdA (y1802): Isocitrate dehydrogenase [NADP] (EC 1.1.1.42).
- gapA. Site: ATTGACACGATTCCGC at -78 (score 3.7). Genes: gapA (y2165): NAD-dependent glyceraldehyde-3-phosphate dehydrogenase (EC 1.2.1.12).
- gpmA. Site: GCAGAATCGATTCGGC at -193 (score 4.5). Genes: gpmA (y3048): Phosphoglycerate mutase (EC 5.4.2.1).
